Caption: Pathways involved in the metabolism of DAG and PA described in this review. DGK, diacylglycerol kinase. DAG, Diacylglycerol; PA, phosphatidic acid; PC, phosphatidylcholine; PIP2, phosphatidylinositol 4,5-bisphosphate; IP3, inositol 1,4,5-trisphosphate; PLD, phospholipase D; PLC, phospholipase C; PI4P, Phosphatidylinositol 4-phosphate; PI, phosphatidylinositol; PKD, protein kinase D; PKC, protein kinase C; ARF GAP, ARF GTPase-activating protein. Solid arrows indicate the metabolic pathway, hollow arrows indicate the downstream effector activated by DAG or IP3.
Paper: Diacylglycerol kinases in membrane trafficking. Shuwei Xie, et al. Cell Logist. 2015 Apr-Jun;5(2):e1078431. PMC4820814, Figure 2
Pathway figure: Pathways involved in the metabolism of DAG and PA described in this review
